Pathway figure: The kynurenine metabolic pathway
Paper: Kynurenines in CNS disease: regulation by inflammatory cytokines. Brian M. Campbell, et al. Front Neurosci. 2014;8:12. PMC3915289, F1
Candidate Homo sapiens genes, from OCR of the figure and alias matching: IL1B, KYNU, KMO, HAAO

Caption: Schematic representation of the kynurenine metabolic pathway. The kynurenine pathway is commonly segregated into two distinct branches that are regulated by KATs and KMO, as well as the availability of l-kynurenine within the brain. Additionally, kynurenine metabolism is regulated by a variety of proinflammatory mediators which impact enzyme expression levels, thereby altering substrate availability and metabolite formation favoring the KMO branch of the pathway under immune-related pathological conditions. TRP, tryptophan; 5-HT, serotonin; Kyn, kynurenine; KYNA, kynurenine acid; 3-HK, 3-hydroxykynurenine; AA, anthranilic acid; XA, xanthurenic acid; 3-HAA, 3-hydroxyanthranilic acid; QUIN, quinolinic acid; IDO, indoleamine-2,3-dioxygenase; KAT, kynurenine aminotransferase; KMO, kynurenine 3-monooxygenase; KYNU, kynureninase; HAAO, 3-hydroxyanthranilic acid oxidase; LPS, lipopolysaccharide; BCG, bacillus Calmette-Guerin; IFNs, interferons; TNF, tumor necrosis factor; IL, interleukin.
